Thio-THIP
KEGG compound C13711
Also called: 4,5,6,7-Tetrahydroisothiazolo[5,4-c]pyridin-3-ol

## Properties
Formula: C6H8N2OS
Exact mass: 156.0357
Mol weight: 156.2055

## Cross-references
PubChem: 586300
ChEBI: 35010
NIKKAJI: J845.494I
